# SLC44A1
Organism: Homo sapiens
Protein name: Choline transporter-like protein 1

Ligands in cell-cell communication lists:
- Choline: listed by MEBOCOST; metabolite transporter